Ligands:
Approved drug: tezepelumab (antibody, binding, selective; pKd 10.5-10.8; human; PMID 24846652)
lunsekimig (antibody, binding; pKd 11.8; human)
sunakiment (antibody, binding; pKd 10.3; monkey)
sunakiment (antibody, binding, selective; pKd 10.5; human)
sunakiment (antibody, binding; pKd 6.4; mouse)

Target: thymic stromal lymphopoietin